Curated chemical-gene interactions, Comparative Toxicogenomics Database
Organism: Chrysemys picta

Interactions in context:
- the compound binds to and results in increased activity of ESR1 protein (PMID 33049310)

Compound: diphenyl phosphite (MeSH C507805)
